Pathway: butanoate metabolism
Organism: Burkholderia lata (strain ATCC 17760 / DSM 23089 / LMG 22485 / NCIMB 9086 / R18194 / 383)

Class: Lipid metabolism

Member: D-(-)-3-hydroxybutyrate oligomer hydrolase, gene Bcep18194_A3932, UniProt Q39J35, EC 3.1.1.22
  (3R)-hydroxybutanoate dimer + H2O = 2 (R)-3-hydroxybutanoate + H(+) [RHEA:10172]
  Location: Secreted
  Evidence for the pathway: by sequence model
